AIFM3 (apoptosis-inducing factor, mitochondrion-associated, 3)
Signalling relations curated in SPIKE. Organism: Homo sapiens.

Interacts with: PRNP [PMID 18482256]